Toxaphene (part 1 of 3)
Gadus morhua, Comparative Toxicogenomics Database, MeSH D014112

Interactions in context:
- [Aroclors co-treated with Hydrocarbons, Chlorinated co-treated with Hexachlorocyclohexane co-treated with Toxaphene co-treated with Chlordan] results in increased expression of AACS mRNA (PMID 37528559)
- [Aroclors co-treated with Hydrocarbons, Chlorinated co-treated with Hexachlorocyclohexane co-treated with Toxaphene co-treated with Chlordan] results in increased expression of AAMP mRNA (PMID 37528559)
- [Aroclors co-treated with Hydrocarbons, Chlorinated co-treated with Hexachlorocyclohexane co-treated with Toxaphene co-treated with Chlordan] results in increased expression of AAR2 mRNA (PMID 37528559)
- [Aroclors co-treated with Hydrocarbons, Chlorinated co-treated with Hexachlorocyclohexane co-treated with Toxaphene co-treated with Chlordan] results in increased expression of ABCA1B mRNA (PMID 37528559)
- [Aroclors co-treated with Hydrocarbons, Chlorinated co-treated with Hexachlorocyclohexane co-treated with Toxaphene co-treated with Chlordan] results in increased expression of ABCF1 mRNA (PMID 37528559)
- [Aroclors co-treated with Hydrocarbons, Chlorinated co-treated with Hexachlorocyclohexane co-treated with Toxaphene co-treated with Chlordan] results in decreased expression of ACACB mRNA (PMID 37528559)
- [Aroclors co-treated with Hydrocarbons, Chlorinated co-treated with Hexachlorocyclohexane co-treated with Toxaphene co-treated with Chlordan] results in increased expression of ACAD9 mRNA (PMID 37528559)
- [Aroclors co-treated with Hydrocarbons, Chlorinated co-treated with Hexachlorocyclohexane co-treated with Toxaphene co-treated with Chlordan] results in increased expression of ADPGK2 mRNA (PMID 37528559)
- [Aroclors co-treated with Hydrocarbons, Chlorinated co-treated with Hexachlorocyclohexane co-treated with Toxaphene co-treated with Chlordan] results in increased expression of AHSA1B mRNA (PMID 37528559)
- [Aroclors co-treated with Hydrocarbons, Chlorinated co-treated with Hexachlorocyclohexane co-treated with Toxaphene co-treated with Chlordan] results in increased expression of AKTIP mRNA (PMID 37528559)
- [Aroclors co-treated with Hydrocarbons, Chlorinated co-treated with Hexachlorocyclohexane co-treated with Toxaphene co-treated with Chlordan] results in increased expression of ALG5 mRNA (PMID 37528559)
- [Aroclors co-treated with Hydrocarbons, Chlorinated co-treated with Hexachlorocyclohexane co-treated with Toxaphene co-treated with Chlordan] results in decreased expression of AMACR mRNA (PMID 37528559)
- [Aroclors co-treated with Hydrocarbons, Chlorinated co-treated with Hexachlorocyclohexane co-treated with Toxaphene co-treated with Chlordan] results in decreased expression of ANKS3 mRNA (PMID 37528559)
- [Aroclors co-treated with Hydrocarbons, Chlorinated co-treated with Hexachlorocyclohexane co-treated with Toxaphene co-treated with Chlordan] results in increased expression of AP3B1A mRNA (PMID 37528559)
- [Aroclors co-treated with Hydrocarbons, Chlorinated co-treated with Hexachlorocyclohexane co-treated with Toxaphene co-treated with Chlordan] results in increased expression of AP3M2 mRNA (PMID 37528559)
- [Aroclors co-treated with Hydrocarbons, Chlorinated co-treated with Hexachlorocyclohexane co-treated with Toxaphene co-treated with Chlordan] results in increased expression of AP3S1 mRNA (PMID 37528559)
- [Aroclors co-treated with Hydrocarbons, Chlorinated co-treated with Hexachlorocyclohexane co-treated with Toxaphene co-treated with Chlordan] results in increased expression of APH1B mRNA (PMID 37528559)
- [Aroclors co-treated with Hydrocarbons, Chlorinated co-treated with Hexachlorocyclohexane co-treated with Toxaphene co-treated with Chlordan] results in decreased expression of APLNRA mRNA (PMID 37528559)
- [Aroclors co-treated with Hydrocarbons, Chlorinated co-treated with Hexachlorocyclohexane co-treated with Toxaphene co-treated with Chlordan] results in increased expression of ARCN1B mRNA (PMID 37528559)
- [Aroclors co-treated with Hydrocarbons, Chlorinated co-treated with Hexachlorocyclohexane co-treated with Toxaphene co-treated with Chlordan] results in decreased expression of ARFIP1 mRNA (PMID 37528559)
- [Aroclors co-treated with Hydrocarbons, Chlorinated co-treated with Hexachlorocyclohexane co-treated with Toxaphene co-treated with Chlordan] results in decreased expression of ARHGEF11 mRNA (PMID 37528559)
- [Aroclors co-treated with Hydrocarbons, Chlorinated co-treated with Hexachlorocyclohexane co-treated with Toxaphene co-treated with Chlordan] results in increased expression of ARL8BA mRNA (PMID 37528559)
- [Aroclors co-treated with Hydrocarbons, Chlorinated co-treated with Hexachlorocyclohexane co-treated with Toxaphene co-treated with Chlordan] results in increased expression of ASAH1B mRNA (PMID 37528559)
- [Aroclors co-treated with Hydrocarbons, Chlorinated co-treated with Hexachlorocyclohexane co-treated with Toxaphene co-treated with Chlordan] results in increased expression of ASCC3 mRNA (PMID 37528559)
- [Aroclors co-treated with Hydrocarbons, Chlorinated co-treated with Hexachlorocyclohexane co-treated with Toxaphene co-treated with Chlordan] results in increased expression of ASNS mRNA (PMID 37528559)
- [Aroclors co-treated with Hydrocarbons, Chlorinated co-treated with Hexachlorocyclohexane co-treated with Toxaphene co-treated with Chlordan] results in increased expression of ATAD3 mRNA (PMID 37528559)
- [Aroclors co-treated with Hydrocarbons, Chlorinated co-treated with Hexachlorocyclohexane co-treated with Toxaphene co-treated with Chlordan] results in increased expression of ATP11C mRNA (PMID 37528559)
- [Aroclors co-treated with Hydrocarbons, Chlorinated co-treated with Hexachlorocyclohexane co-treated with Toxaphene co-treated with Chlordan] results in increased expression of ATP13A1 mRNA (PMID 37528559)
- [Aroclors co-treated with Hydrocarbons, Chlorinated co-treated with Hexachlorocyclohexane co-treated with Toxaphene co-treated with Chlordan] results in increased expression of ATP2A2B mRNA (PMID 37528559)
- [Aroclors co-treated with Hydrocarbons, Chlorinated co-treated with Hexachlorocyclohexane co-treated with Toxaphene co-treated with Chlordan] results in increased expression of ATP6AP2 mRNA (PMID 37528559)
- [Aroclors co-treated with Hydrocarbons, Chlorinated co-treated with Hexachlorocyclohexane co-treated with Toxaphene co-treated with Chlordan] results in increased expression of ATP6V0B mRNA (PMID 37528559)
- [Aroclors co-treated with Hydrocarbons, Chlorinated co-treated with Hexachlorocyclohexane co-treated with Toxaphene co-treated with Chlordan] results in increased expression of ATP6V1AB mRNA (PMID 37528559)
- [Aroclors co-treated with Hydrocarbons, Chlorinated co-treated with Hexachlorocyclohexane co-treated with Toxaphene co-treated with Chlordan] results in increased expression of ATP6V1BA mRNA (PMID 37528559)
- [Aroclors co-treated with Hydrocarbons, Chlorinated co-treated with Hexachlorocyclohexane co-treated with Toxaphene co-treated with Chlordan] results in decreased expression of ATXN2 mRNA (PMID 37528559)
- [Aroclors co-treated with Hydrocarbons, Chlorinated co-treated with Hexachlorocyclohexane co-treated with Toxaphene co-treated with Chlordan] results in increased expression of BACE2 mRNA (PMID 37528559)
- [Aroclors co-treated with Hydrocarbons, Chlorinated co-treated with Hexachlorocyclohexane co-treated with Toxaphene co-treated with Chlordan] results in increased expression of BCAS2 mRNA (PMID 37528559)
- [Aroclors co-treated with Hydrocarbons, Chlorinated co-treated with Hexachlorocyclohexane co-treated with Toxaphene co-treated with Chlordan] results in increased expression of BMS1 mRNA (PMID 37528559)
- [Aroclors co-treated with Hydrocarbons, Chlorinated co-treated with Hexachlorocyclohexane co-treated with Toxaphene co-treated with Chlordan] results in decreased expression of BRF1B mRNA (PMID 37528559)
- [Aroclors co-treated with Hydrocarbons, Chlorinated co-treated with Hexachlorocyclohexane co-treated with Toxaphene co-treated with Chlordan] results in increased expression of BRI3BP mRNA (PMID 37528559)
- [Aroclors co-treated with Hydrocarbons, Chlorinated co-treated with Hexachlorocyclohexane co-treated with Toxaphene co-treated with Chlordan] results in increased expression of C1QBP mRNA (PMID 37528559)
- [Aroclors co-treated with Hydrocarbons, Chlorinated co-treated with Hexachlorocyclohexane co-treated with Toxaphene co-treated with Chlordan] results in decreased expression of C6 mRNA (PMID 37528559)
- [Aroclors co-treated with Hydrocarbons, Chlorinated co-treated with Hexachlorocyclohexane co-treated with Toxaphene co-treated with Chlordan] results in increased expression of CALR mRNA (PMID 37528559)
- [Aroclors co-treated with Hydrocarbons, Chlorinated co-treated with Hexachlorocyclohexane co-treated with Toxaphene co-treated with Chlordan] results in increased expression of CALR3A mRNA (PMID 37528559)
- [Aroclors co-treated with Hydrocarbons, Chlorinated co-treated with Hexachlorocyclohexane co-treated with Toxaphene co-treated with Chlordan] results in increased expression of CALR3B mRNA (PMID 37528559)
- [Aroclors co-treated with Hydrocarbons, Chlorinated co-treated with Hexachlorocyclohexane co-treated with Toxaphene co-treated with Chlordan] results in increased expression of CANX mRNA (PMID 37528559)
- [Aroclors co-treated with Hydrocarbons, Chlorinated co-treated with Hexachlorocyclohexane co-treated with Toxaphene co-treated with Chlordan] results in increased expression of CAP2 mRNA (PMID 37528559)
- [Aroclors co-treated with Hydrocarbons, Chlorinated co-treated with Hexachlorocyclohexane co-treated with Toxaphene co-treated with Chlordan] results in increased expression of CARM1 mRNA (PMID 37528559)
- [Aroclors co-treated with Hydrocarbons, Chlorinated co-treated with Hexachlorocyclohexane co-treated with Toxaphene co-treated with Chlordan] results in increased expression of CARS1 mRNA (PMID 37528559)
- [Aroclors co-treated with Hydrocarbons, Chlorinated co-treated with Hexachlorocyclohexane co-treated with Toxaphene co-treated with Chlordan] results in decreased expression of CASPA mRNA (PMID 37528559)
- [Aroclors co-treated with Hydrocarbons, Chlorinated co-treated with Hexachlorocyclohexane co-treated with Toxaphene co-treated with Chlordan] results in increased expression of CCDC25 mRNA (PMID 37528559)
- [Aroclors co-treated with Hydrocarbons, Chlorinated co-treated with Hexachlorocyclohexane co-treated with Toxaphene co-treated with Chlordan] results in increased expression of CCDC43 mRNA (PMID 37528559)
- [Aroclors co-treated with Hydrocarbons, Chlorinated co-treated with Hexachlorocyclohexane co-treated with Toxaphene co-treated with Chlordan] results in decreased expression of CCNL1A mRNA (PMID 37528559)
- [Aroclors co-treated with Hydrocarbons, Chlorinated co-treated with Hexachlorocyclohexane co-treated with Toxaphene co-treated with Chlordan] results in increased expression of CCT2 mRNA (PMID 37528559)
- [Aroclors co-treated with Hydrocarbons, Chlorinated co-treated with Hexachlorocyclohexane co-treated with Toxaphene co-treated with Chlordan] results in increased expression of CCT6A mRNA (PMID 37528559)
- [Aroclors co-treated with Hydrocarbons, Chlorinated co-treated with Hexachlorocyclohexane co-treated with Toxaphene co-treated with Chlordan] results in increased expression of CCT8 mRNA (PMID 37528559)
- [Aroclors co-treated with Hydrocarbons, Chlorinated co-treated with Hexachlorocyclohexane co-treated with Toxaphene co-treated with Chlordan] results in increased expression of CELA1 mRNA (PMID 37528559)
- [Aroclors co-treated with Hydrocarbons, Chlorinated co-treated with Hexachlorocyclohexane co-treated with Toxaphene co-treated with Chlordan] results in decreased expression of CFAP410 mRNA (PMID 37528559)
- [Aroclors co-treated with Hydrocarbons, Chlorinated co-treated with Hexachlorocyclohexane co-treated with Toxaphene co-treated with Chlordan] results in decreased expression of CGNL1 mRNA (PMID 37528559)
- [Aroclors co-treated with Hydrocarbons, Chlorinated co-treated with Hexachlorocyclohexane co-treated with Toxaphene co-treated with Chlordan] results in increased expression of CHKB mRNA (PMID 37528559)
- [Aroclors co-treated with Hydrocarbons, Chlorinated co-treated with Hexachlorocyclohexane co-treated with Toxaphene co-treated with Chlordan] results in decreased expression of CLASRP mRNA (PMID 37528559)
- [Aroclors co-treated with Hydrocarbons, Chlorinated co-treated with Hexachlorocyclohexane co-treated with Toxaphene co-treated with Chlordan] results in increased expression of CLGN mRNA (PMID 37528559)
- [Aroclors co-treated with Hydrocarbons, Chlorinated co-treated with Hexachlorocyclohexane co-treated with Toxaphene co-treated with Chlordan] results in decreased expression of CLK2A mRNA (PMID 37528559)
- [Aroclors co-treated with Hydrocarbons, Chlorinated co-treated with Hexachlorocyclohexane co-treated with Toxaphene co-treated with Chlordan] results in increased expression of CLPTM1L mRNA (PMID 37528559)
- [Aroclors co-treated with Hydrocarbons, Chlorinated co-treated with Hexachlorocyclohexane co-treated with Toxaphene co-treated with Chlordan] results in increased expression of CLTB mRNA (PMID 37528559)
- [Aroclors co-treated with Hydrocarbons, Chlorinated co-treated with Hexachlorocyclohexane co-treated with Toxaphene co-treated with Chlordan] results in increased expression of CMPK mRNA (PMID 37528559)
- [Aroclors co-treated with Hydrocarbons, Chlorinated co-treated with Hexachlorocyclohexane co-treated with Toxaphene co-treated with Chlordan] results in increased expression of COPB1 mRNA (PMID 37528559)
- [Aroclors co-treated with Hydrocarbons, Chlorinated co-treated with Hexachlorocyclohexane co-treated with Toxaphene co-treated with Chlordan] results in increased expression of COPB2 mRNA (PMID 37528559)
- [Aroclors co-treated with Hydrocarbons, Chlorinated co-treated with Hexachlorocyclohexane co-treated with Toxaphene co-treated with Chlordan] results in increased expression of CPA4 mRNA (PMID 37528559)
- [Aroclors co-treated with Hydrocarbons, Chlorinated co-treated with Hexachlorocyclohexane co-treated with Toxaphene co-treated with Chlordan] results in increased expression of CPA5 mRNA (PMID 37528559)
- [Aroclors co-treated with Hydrocarbons, Chlorinated co-treated with Hexachlorocyclohexane co-treated with Toxaphene co-treated with Chlordan] results in increased expression of CPB1 mRNA (PMID 37528559)
- [Aroclors co-treated with Hydrocarbons, Chlorinated co-treated with Hexachlorocyclohexane co-treated with Toxaphene co-treated with Chlordan] results in decreased expression of CPEB1B mRNA (PMID 37528559)
- [Aroclors co-treated with Hydrocarbons, Chlorinated co-treated with Hexachlorocyclohexane co-treated with Toxaphene co-treated with Chlordan] results in decreased expression of CPT1A2B mRNA (PMID 37528559)
- [Aroclors co-treated with Hydrocarbons, Chlorinated co-treated with Hexachlorocyclohexane co-treated with Toxaphene co-treated with Chlordan] results in increased expression of CRELD2 mRNA (PMID 37528559)
- [Aroclors co-treated with Hydrocarbons, Chlorinated co-treated with Hexachlorocyclohexane co-treated with Toxaphene co-treated with Chlordan] results in increased expression of CSNK1A1 mRNA (PMID 37528559)
- [Aroclors co-treated with Hydrocarbons, Chlorinated co-treated with Hexachlorocyclohexane co-treated with Toxaphene co-treated with Chlordan] results in increased expression of CTPS1B mRNA (PMID 37528559)
- [Aroclors co-treated with Hydrocarbons, Chlorinated co-treated with Hexachlorocyclohexane co-treated with Toxaphene co-treated with Chlordan] results in decreased expression of DAPL1 mRNA (PMID 37528559)
- [Aroclors co-treated with Hydrocarbons, Chlorinated co-treated with Hexachlorocyclohexane co-treated with Toxaphene co-treated with Chlordan] results in decreased expression of DCAF15 mRNA (PMID 37528559)
- [Aroclors co-treated with Hydrocarbons, Chlorinated co-treated with Hexachlorocyclohexane co-treated with Toxaphene co-treated with Chlordan] results in increased expression of DCTN2 mRNA (PMID 37528559)
- [Aroclors co-treated with Hydrocarbons, Chlorinated co-treated with Hexachlorocyclohexane co-treated with Toxaphene co-treated with Chlordan] results in decreased expression of DCXR mRNA (PMID 37528559)
- [Aroclors co-treated with Hydrocarbons, Chlorinated co-treated with Hexachlorocyclohexane co-treated with Toxaphene co-treated with Chlordan] results in increased expression of DDAH2 mRNA (PMID 37528559)
- [Aroclors co-treated with Hydrocarbons, Chlorinated co-treated with Hexachlorocyclohexane co-treated with Toxaphene co-treated with Chlordan] results in increased expression of DDX1 mRNA (PMID 37528559)
- [Aroclors co-treated with Hydrocarbons, Chlorinated co-treated with Hexachlorocyclohexane co-treated with Toxaphene co-treated with Chlordan] results in increased expression of DDX23 mRNA (PMID 37528559)
- [Aroclors co-treated with Hydrocarbons, Chlorinated co-treated with Hexachlorocyclohexane co-treated with Toxaphene co-treated with Chlordan] results in decreased expression of DDX42 mRNA (PMID 37528559)
- [Aroclors co-treated with Hydrocarbons, Chlorinated co-treated with Hexachlorocyclohexane co-treated with Toxaphene co-treated with Chlordan] results in decreased expression of DEPDC5 mRNA (PMID 37528559)
- [Aroclors co-treated with Hydrocarbons, Chlorinated co-treated with Hexachlorocyclohexane co-treated with Toxaphene co-treated with Chlordan] results in increased expression of DHRS11A mRNA (PMID 37528559)
- [Aroclors co-treated with Hydrocarbons, Chlorinated co-treated with Hexachlorocyclohexane co-treated with Toxaphene co-treated with Chlordan] results in increased expression of DIS3 mRNA (PMID 37528559)
- [Aroclors co-treated with Hydrocarbons, Chlorinated co-treated with Hexachlorocyclohexane co-treated with Toxaphene co-treated with Chlordan] results in increased expression of DNAJB11 mRNA (PMID 37528559)
- [Aroclors co-treated with Hydrocarbons, Chlorinated co-treated with Hexachlorocyclohexane co-treated with Toxaphene co-treated with Chlordan] results in increased expression of DNAJC11A mRNA (PMID 37528559)
- [Aroclors co-treated with Hydrocarbons, Chlorinated co-treated with Hexachlorocyclohexane co-treated with Toxaphene co-treated with Chlordan] results in decreased expression of DOCK10 mRNA (PMID 37528559)
- [Aroclors co-treated with Hydrocarbons, Chlorinated co-treated with Hexachlorocyclohexane co-treated with Toxaphene co-treated with Chlordan] results in decreased expression of DPEP2 mRNA (PMID 37528559)
- [Aroclors co-treated with Hydrocarbons, Chlorinated co-treated with Hexachlorocyclohexane co-treated with Toxaphene co-treated with Chlordan] results in increased expression of DYNC1H1 mRNA (PMID 37528559)
- [Aroclors co-treated with Hydrocarbons, Chlorinated co-treated with Hexachlorocyclohexane co-treated with Toxaphene co-treated with Chlordan] results in increased expression of EBNA1BP2 mRNA (PMID 37528559)
- [Aroclors co-treated with Hydrocarbons, Chlorinated co-treated with Hexachlorocyclohexane co-treated with Toxaphene co-treated with Chlordan] results in increased expression of EDEM1 mRNA (PMID 37528559)
- [Aroclors co-treated with Hydrocarbons, Chlorinated co-treated with Hexachlorocyclohexane co-treated with Toxaphene co-treated with Chlordan] results in increased expression of EFTUD2 mRNA (PMID 37528559)
- [Aroclors co-treated with Hydrocarbons, Chlorinated co-treated with Hexachlorocyclohexane co-treated with Toxaphene co-treated with Chlordan] results in increased expression of EIF2S2 mRNA (PMID 37528559)
- [Aroclors co-treated with Hydrocarbons, Chlorinated co-treated with Hexachlorocyclohexane co-treated with Toxaphene co-treated with Chlordan] results in increased expression of EIF2S3 mRNA (PMID 37528559)
- [Aroclors co-treated with Hydrocarbons, Chlorinated co-treated with Hexachlorocyclohexane co-treated with Toxaphene co-treated with Chlordan] results in increased expression of EIF3BA mRNA (PMID 37528559)
- [Aroclors co-treated with Hydrocarbons, Chlorinated co-treated with Hexachlorocyclohexane co-treated with Toxaphene co-treated with Chlordan] results in increased expression of EIF3J mRNA (PMID 37528559)
- [Aroclors co-treated with Hydrocarbons, Chlorinated co-treated with Hexachlorocyclohexane co-treated with Toxaphene co-treated with Chlordan] results in increased expression of EIF4A1A mRNA (PMID 37528559)
- [Aroclors co-treated with Hydrocarbons, Chlorinated co-treated with Hexachlorocyclohexane co-treated with Toxaphene co-treated with Chlordan] results in increased expression of EIF4E1C mRNA (PMID 37528559)
- [Aroclors co-treated with Hydrocarbons, Chlorinated co-treated with Hexachlorocyclohexane co-treated with Toxaphene co-treated with Chlordan] results in increased expression of EIF4G1A mRNA (PMID 37528559)
- [Aroclors co-treated with Hydrocarbons, Chlorinated co-treated with Hexachlorocyclohexane co-treated with Toxaphene co-treated with Chlordan] results in increased expression of EIF6 mRNA (PMID 37528559)
- [Aroclors co-treated with Hydrocarbons, Chlorinated co-treated with Hexachlorocyclohexane co-treated with Toxaphene co-treated with Chlordan] results in increased expression of ELA2 mRNA (PMID 37528559)
- [Aroclors co-treated with Hydrocarbons, Chlorinated co-treated with Hexachlorocyclohexane co-treated with Toxaphene co-treated with Chlordan] results in increased expression of ELA3L mRNA (PMID 37528559)
- [Aroclors co-treated with Hydrocarbons, Chlorinated co-treated with Hexachlorocyclohexane co-treated with Toxaphene co-treated with Chlordan] results in increased expression of EMC1 mRNA (PMID 37528559)
- [Aroclors co-treated with Hydrocarbons, Chlorinated co-treated with Hexachlorocyclohexane co-treated with Toxaphene co-treated with Chlordan] results in increased expression of EML2 mRNA (PMID 37528559)
- [Aroclors co-treated with Hydrocarbons, Chlorinated co-treated with Hexachlorocyclohexane co-treated with Toxaphene co-treated with Chlordan] results in increased expression of ENPP6 mRNA (PMID 37528559)
- [Aroclors co-treated with Hydrocarbons, Chlorinated co-treated with Hexachlorocyclohexane co-treated with Toxaphene co-treated with Chlordan] results in increased expression of ERGIC3 mRNA (PMID 37528559)
- [Aroclors co-treated with Hydrocarbons, Chlorinated co-treated with Hexachlorocyclohexane co-treated with Toxaphene co-treated with Chlordan] results in increased expression of ERO1B mRNA (PMID 37528559)
- [Aroclors co-treated with Hydrocarbons, Chlorinated co-treated with Hexachlorocyclohexane co-treated with Toxaphene co-treated with Chlordan] results in increased expression of ERP44 mRNA (PMID 37528559)
- [Aroclors co-treated with Hydrocarbons, Chlorinated co-treated with Hexachlorocyclohexane co-treated with Toxaphene co-treated with Chlordan] results in decreased expression of ESRP2 mRNA (PMID 37528559)
- [Aroclors co-treated with Hydrocarbons, Chlorinated co-treated with Hexachlorocyclohexane co-treated with Toxaphene co-treated with Chlordan] results in decreased expression of FAM149B1 mRNA (PMID 37528559)
- [Aroclors co-treated with Hydrocarbons, Chlorinated co-treated with Hexachlorocyclohexane co-treated with Toxaphene co-treated with Chlordan] results in decreased expression of FAM184AA mRNA (PMID 37528559)
- [Aroclors co-treated with Hydrocarbons, Chlorinated co-treated with Hexachlorocyclohexane co-treated with Toxaphene co-treated with Chlordan] results in increased expression of FAM49AL mRNA (PMID 37528559)
- [Aroclors co-treated with Hydrocarbons, Chlorinated co-treated with Hexachlorocyclohexane co-treated with Toxaphene co-treated with Chlordan] results in increased expression of FAM98A mRNA (PMID 37528559)
- [Aroclors co-treated with Hydrocarbons, Chlorinated co-treated with Hexachlorocyclohexane co-treated with Toxaphene co-treated with Chlordan] results in increased expression of FARSA mRNA (PMID 37528559)
- [Aroclors co-treated with Hydrocarbons, Chlorinated co-treated with Hexachlorocyclohexane co-treated with Toxaphene co-treated with Chlordan] results in decreased expression of FBF1 mRNA (PMID 37528559)
- [Aroclors co-treated with Hydrocarbons, Chlorinated co-treated with Hexachlorocyclohexane co-treated with Toxaphene co-treated with Chlordan] results in increased expression of FBL mRNA (PMID 37528559)
- [Aroclors co-treated with Hydrocarbons, Chlorinated co-treated with Hexachlorocyclohexane co-treated with Toxaphene co-treated with Chlordan] results in decreased expression of FCHO1 mRNA (PMID 37528559)
- [Aroclors co-treated with Hydrocarbons, Chlorinated co-treated with Hexachlorocyclohexane co-treated with Toxaphene co-treated with Chlordan] results in increased expression of FGD4A mRNA (PMID 37528559)
- [Aroclors co-treated with Hydrocarbons, Chlorinated co-treated with Hexachlorocyclohexane co-treated with Toxaphene co-treated with Chlordan] results in decreased expression of FGFR1A mRNA (PMID 37528559)
- [Aroclors co-treated with Hydrocarbons, Chlorinated co-treated with Hexachlorocyclohexane co-treated with Toxaphene co-treated with Chlordan] results in decreased expression of FIRRM mRNA (PMID 37528559)
- [Aroclors co-treated with Hydrocarbons, Chlorinated co-treated with Hexachlorocyclohexane co-treated with Toxaphene co-treated with Chlordan] results in increased expression of FLOT1B mRNA (PMID 37528559)
- [Aroclors co-treated with Hydrocarbons, Chlorinated co-treated with Hexachlorocyclohexane co-treated with Toxaphene co-treated with Chlordan] results in increased expression of FMNL2A mRNA (PMID 37528559)
